Reaction: (13R)-hydroxy-(14S,15S)-epoxy-(5Z,8Z,11Z)-eicosatrienoate (MNXM1103333) = (15S)-hydroperoxy-(5Z,8Z,11Z,13E)-eicosatetraenoate (MNXM730447)
Mass and charge balanced.

The same reaction in each source database:
- Rhea: (15S)-hydroperoxy-(5Z,8Z,11Z,13E)-eicosatetraenoate = (13R)-hydroxy-(14S,15S)-epoxy-(5Z,8Z,11Z)-eicosatrienoate

Names: hydroperoxy icosatetraenoate isomerase
EC numbers: 5.4.4.7 (hydroperoxy icosatetraenoate isomerase)
Source identifiers: Rhea 37959
MetaNetX MNXR167396
